MNXR199906: reaction in the MetaNetX namespace

Reaction: (5E,7S,8R)-8,11,13-trihydroxy-12-methyl-5-propylidene-3,9-diazatricyclo[8.4.0.03,7]tetradeca-1(14),10,12-trien-2-one + a holo SibD non-ribosomal peptide synthase + NADP(+) = (2S)-1-(2-amino-3,5-dihydroxy-4-methylbenzoyl)-4-propylidenepyrrolidine-2-carboxy-[SibD non-ribosomal peptide synthase] + H(+) + NADPH
Mass and charge balanced.
Compounds:
- (5E,7S,8R)-8,11,13-trihydroxy-12-methyl-5-propylidene-3,9-diazatricyclo[8.4.0.03,7]tetradeca-1(14),10,12-trien-2-one (MNXM1559815; metacycM:CPD-25731), C16H20N2O4, charge 0, SMILES CC/C=C1\C[C@H]2[C@@H](O)NC3=C(C=C(O)C(C)=C3O)C(=O)N2C1
- a holo SibD non-ribosomal peptide synthase (MNXM1563111; metacycM:SibD-NRPS), C14H25N3O8PS*2, charge -1, SMILES [*]N[C@@H](COP(=O)([O-])OCC(C)(C)[C@@H](O)C(=O)NCCC(=O)NCCS)C([*])=O
- NADP(+) (MNXM5; chebi:58349), C21H25N7O17P3, charge -3, SMILES NC(=O)C1=CC=C[N+]([C@@H]2O[C@H](COP(=O)([O-])OP(=O)([O-])OC[C@H]3O[C@@H](N4C=NC5=C4N=CN=C5N)[C@H](OP(=O)([O-])[O-])[C@@H]3O)[C@@H](O)[C@H]2O)=C1
- (2S)-1-(2-amino-3,5-dihydroxy-4-methylbenzoyl)-4-propylidenepyrrolidine-2-carboxy-[SibD non-ribosomal peptide synthase] (MNXM1562930; metacycM:Intermediate-SibD), C30H43N5O12PS*2, charge -1, SMILES [*]N[C@@H](COP(=O)([O-])OCC(C)(C)[C@@H](O)C(=O)NCCC(=O)NCCSC(=O)[C@@H]1C/C(=C/CC)CN1C(=O)C1=C(N)C(O)=C(C)C(O)=C1)C([*])=O
- H(+) (MNXM1; mnx:PROTON), H, charge 1, SMILES [H+]
- NADPH (MNXM738702; chebi:57783), C21H26N7O17P3, charge -4, SMILES NC(=O)C1=CN([C@@H]2O[C@H](COP(=O)([O-])OP(=O)([O-])OC[C@H]3O[C@@H](N4C=NC5=C4N=CN=C5N)[C@H](OP(=O)([O-])[O-])[C@@H]3O)[C@@H](O)[C@H]2O)C=CC1

The same reaction in each source database:
- MetaCyc RXN-23235: (2S)-1-(2-amino-3,5-dihydroxy-4-methylbenzoyl)-4-propylidenepyrrolidine-2-carboxy-[SibD non-ribosomal peptide synthase] + NADPH + H+ => (5E,7S,8R)-8,11,13-trihydroxy-12-methyl-5-propylidene-3,9-diazatricyclo[8.4.0.03,7]tetradeca-1(14),10,12-trien-2-one + a holo SibD non-ribosomal peptide synthase + NADP+
